Vernolic acid
KEGG compound C08368
Also called: (9Z)-(12S,13R)-12,13-Epoxyoctadecenoic acid; cis-12,13-Epoxy-cis-9-octadecenoic acid

Properties:
- Formula: C18H32O3
- Exact mass: 296.2351
- Mol weight: 296.44

Classification:
- Lipids > FA  Fatty acyls > FA01 Fatty Acids and Conjugates > FA0107 Epoxy fatty acids
- Lipids > FA  Fatty acyls > FA02 Octadecanoids > FA0200 Other Octadecanoids
- Phytochemical compounds > Fatty acids related compounds > Fatty acids > Others

Cross-references:
- CAS: 503-07-1
- PubChem: 10564
- LIPIDMAPS: LMFA02000282
- KNApSAcK: C00001241
- PDB-CCD: T25[PDBj]
- NIKKAJI: J9.572I
